Relations of Homo sapiens WARS2-IT1 in Comparative Toxicogenomics Database, through Pathway Commons

WARS2-IT1 is affected by gold molecular entity [PMID 34973136].